Ankrah2021 - Genome scale metabolic model of Drosophila gut microbe Acetobacter fabarum (BioModels MODEL2002040002): Glutamate biosynthesis
Organism: Acetobacter fabarum
1 reaction and 2 genes.

- 2-Oxoglutarate + L-Glutamine + H+ + NADPH → 2 L-Glutamate + NADP+ in the cytoplasm. Glutamate synthase (NADPH) (EC 1.4.1.13), encoded by HK20_12775 and HK20_12770.

Genes: HK20_12775, HK20_12770